NCR2: pathway-derived functional interactions
Reactome functional interaction network. Organism: Homo sapiens.

- NCR2 is functionally linked, without direction, to [same complex, shared input] TYROBP.